Human prostate cancer vaccines – proposed mechanisms of action and future combinatorial treatment strategies
Human prostate cancer vaccines – proposed mechanisms of action and future combinatorial treatment strategies. Sean M. Geary, et al. Nat Rev Urol. ;10(3):149-160. PMC4358823, F1

Pathway 1: VV infects immature and/or mature DCs which travel to draining lymph nodes and express co-stimulatory proteins and MHC class I/PSA (1a) where they trigger activation and proliferation of PSA-specific CD8+ T lymphocytes (1b), which then circulate to tumor sites and kill tumor cells through programmed cell death (PCD) (1c). Pathway 2: VV infects somatic cells (2a) which then directly activate PSA-specific CTLs (2b), and NK cells (2b’) , which then induce PCD of somatic cells (2c and 2c’) which are then taken up by DCs that are activated by viral components to mature and cross-present PSA (2d). These DCs further stimulate PSA-specific CTL activation (2e) that cause PCD of tumor cells (2f).

Possible Homo sapiens genes, matched automatically to the figure's text: CD58, CD80, CD2, CD28
